# plant 4,4-dimethylsterol C-4alpha-methyl-monooxygenase
EC 1.14.18.10
Class: Oxidoreductases > Acting on paired donors, with incorporation or reduction of molecular oxygen > With another compound as one donor, and incorporation of one atom of oxygen into the other donor
Systematic name: 24-methylidenecycloartanol,ferrocytochrome-b5:oxygen oxidoreductase (C-4alpha-methyl-hydroxylating)
Also called: SMO1 (gene name)

## Reaction
24-methylidenecycloartanol + 6 ferrocytochrome b5 + 3 O2 + 6 H+ = 3beta-hydroxy-4beta,14alpha-dimethyl-9beta,19-cyclo-5alpha-ergost-24(241)-en-4alpha-carboxylate + 6 ferricytochrome b5 + 4 H2O (overall reaction)
(1a) 24-methylidenecycloartanol + 2 ferrocytochrome b5 + O2 + 2 H+ = 4alpha-(hydroxymethyl)-4beta,14alpha-dimethyl-9beta,19-cyclo-5alpha-ergost-24(241)-en-3beta-ol + 2 ferricytochrome b5 + H2O
(1b) 4alpha-(hydroxymethyl)-4beta,14alpha-dimethyl-9beta,19-cyclo-5alpha-ergost-24(241)-en-3beta-ol + 2 ferrocytochrome b5 + O2 + 2 H+ = 4alpha-formyl-4beta,14alpha-dimethyl-9beta,19-cyclo-5alpha-ergost-24(241)-en-3beta-ol + 2 ferricytochrome b5 + 2 H2O
(1c) 4alpha-formyl-4beta,14alpha-dimethyl-9beta,19-cyclo-5alpha-ergost-24(241)-en-3beta-ol + 2 ferrocytochrome b5 + O2 + 2 H+ = 3beta-hydroxy-4beta,14alpha-dimethyl-9beta,19-cyclo-5alpha-ergost-24(241)-en-4alpha-carboxylate + 2 ferricytochrome b5 + H2O

## Reactions in KEGG
24-Methylidenecycloartanol + 6 Ferrocytochrome b5 + 3 Oxygen + 6 H+ <=> 3beta-Hydroxy-4beta,14alpha-dimethyl-9beta,19-cyclo-5alpha-ergost-24(24(1))-en-4alpha-carboxylate + 6 Ferricytochrome b5 + 4 H2O (R12377)
24-Methylidenecycloartanol + 2 Ferrocytochrome b5 + Oxygen + 2 H+ <=> 4alpha-(Hydroxymethyl)-4beta,14alpha-dimethyl-9beta,19-cyclo-5alpha-ergost-24(24(1))-en-3beta-ol + 2 Ferricytochrome b5 + H2O (R12368)
4alpha-(Hydroxymethyl)-4beta,14alpha-dimethyl-9beta,19-cyclo-5alpha-ergost-24(24(1))-en-3beta-ol + 2 Ferrocytochrome b5 + Oxygen + 2 H+ <=> 4alpha-Formyl-4beta,14alpha-dimethyl-9beta,19-cyclo-5alpha-ergost-24(24(1))-en-3beta-ol + 2 Ferricytochrome b5 + 2 H2O (R12369)
4alpha-Formyl-4beta,14alpha-dimethyl-9beta,19-cyclo-5alpha-ergost-24(24(1))-en-3beta-ol + 2 Ferrocytochrome b5 + Oxygen + 2 H+ <=> 3beta-Hydroxy-4beta,14alpha-dimethyl-9beta,19-cyclo-5alpha-ergost-24(24(1))-en-4alpha-carboxylate + 2 Ferricytochrome b5 + H2O (R12370)

## Substrates
24-methylidenecycloartanol; ferrocytochrome b5; O2; H+; 4alpha-(hydroxymethyl)-4beta,14alpha-dimethyl-9beta,19-cyclo-5alpha-ergost-24(241)-en-3beta-ol; 4alpha-formyl-4beta,14alpha-dimethyl-9beta,19-cyclo-5alpha-ergost-24(241)-en-3beta-ol

## Products
3beta-hydroxy-4beta,14alpha-dimethyl-9beta,19-cyclo-5alpha-ergost-24(241)-en-4alpha-carboxylate; ferricytochrome b5; H2O; 4alpha-(hydroxymethyl)-4beta,14alpha-dimethyl-9beta,19-cyclo-5alpha-ergost-24(241)-en-3beta-ol; 4alpha-formyl-4beta,14alpha-dimethyl-9beta,19-cyclo-5alpha-ergost-24(241)-en-3beta-ol

## Pathways
Steroid biosynthesis (map00100)
Metabolic pathways (map01100)
Biosynthesis of secondary metabolites (map01110)

## Comment
This plant enzyme catalyses a step in the biosynthesis of sterols. It acts on the 4alpha-methyl group of the 4,4-dimethylated intermediate 24-methylidenecycloartanol and catalyses three successive oxidations, turning it into a carboxyl group. The carboxylate is subsequently removed by EC 1.1.1.418, plant 3beta-hydroxysteroid-4alpha-carboxylate 3-dehydrogenase (decarboxylating), which also catalyses the epimerization of the remaining 4beta-methyl into the 4alpha position. Unlike the fungal/animal enzyme EC 1.14.18.9, 4alpha-methylsterol monooxygenase, this enzyme is not able to remove the methyl group from C-4-monomethylated substrates. That activity is performed in plants by a second enzyme, EC 1.14.18.11, plant 4alpha-monomethylsterol monooxygenase.

## Orthologs
plant 4,4-dimethylsterol C-4alpha-methyl-monooxygenase (SMO1, K14423): Arabidopsis SMO1-1, AT4G22755, SMO1-2

## History
EC 1.14.18.10 created 2019

## References
Pascal S et al. Plant sterol biosynthesis. Identification and characterization of two distinct microsomal oxidative enzymatic systems involved in sterol C4-demethylation. J Biol Chem 268:11639-54 (1993) PMID:8505296
Rahier A et al. The role of cytochrome b5 in 4alpha-methyl-oxidation and C5(6) desaturation of plant sterol precursors. Biochem Biophys Res Commun 236:434-7 (1997) PMID:9240456
Darnet S et al. Functional identification of sterol-4alpha-methyl oxidase cDNAs from Arabidopsis thaliana by complementation of a yeast erg25 mutant lacking sterol-4alpha-methyl oxidation. FEBS Lett 508:39-43 (2001) PMID:11707264
Darnet S and Rahier A. Plant sterol biosynthesis: identification of two distinct families of sterol 4alpha-methyl oxidases. Biochem J 378:889-98 (2004) PMID:14653780
